Pathway figure: Proposed scheme of attenuation of cancer prosurvival signaling pathways by mitochondria-targeted antioxidants
Paper: Does Scavenging of Mitochondrial Superoxide Attenuate Cancer Prosurvival Signaling Pathways?. Rafal R. Nazarewicz, et al. Antioxid Redox Signal. 2013 Aug 1;19(4):344-349. PMC3700017, F4
Automatic matches of the figure's words to Homo sapiens gene names (unchecked): AKT2, DLAT, PDHB, MAPK3, AKT1, MAPK1, DLD, AKT3, PDHX, SETD2, PDHA1, PDHA2

Caption: Proposed scheme of attenuation of cancer prosurvival signaling pathways by mitochondria-targeted antioxidants. Mitochondrial ROS decrease the Δψ, activates cytoplasmic redox-dependent Akt/Erk1/2 signaling promoting cell growth and survival, and increases expression of HIF1-α leading to PDH inactivation and activation of the glycolytic pathway. Blocking mitochondrial ROS by mitochondria-targeted antioxidants prevents Akt/Erk activation and decreases HIF1-α expression, leading to inhibition of glycolysis and reduced cancer cell growth and survival.
